NADH to trimethylamine N-oxide electron transfer

Source: MetaCyc pathway diagram

Identifier: PWY0-1347

Processes:
1. H+ [outer membrane-bounded periplasmic space] + MQH2 [plasma membrane] + trimethylamine N-oxide [outer membrane-bounded periplasmic space] => trimethylamine [outer membrane-bounded periplasmic space] + H2O [outer membrane-bounded periplasmic space] + MQ [plasma membrane]
   catalysed by: TorCA (TorC, TorA)
2. NADH + 5 H+ + MQ [plasma membrane] => NAD+ + 4 H+ [outer membrane-bounded periplasmic space] + MQH2 [plasma membrane]
   catalysed by: NDH-1 (NuoB, NuoH, NuoA, NuoJ, NuoC, NuoM, NuoG, NuoI, NuoN, NuoL, NuoK, NuoF, NuoE)
